One subsystem of OptFlux repository model iLB1027, a genome-scale metabolic model of an organism that the file does not name: 1 reaction and 1 gene.
The model file names no subsystems; reactions are grouped by the subsystem or pathway that their identifiers have in BiGG, VMH, KEGG or MetaCyc, so a group may be only a fragment of its pathway.

1. Pyruvate transport out of peroxisome into the cytosol
   Pyruvate [peroxisome] → Pyruvate [cytoplasm]
   Genes: G_306974

Subsystem: Transport, Glycosomal